N-(3,3-diphenylpropyl)-N'-(1-(3,4-bis(butoxyphenyl))ethyl)propylenediamine
Bos taurus, Comparative Toxicogenomics Database, MeSH C407023

N-(3,3-diphenylpropyl)-N'-(1-(3,4-bis(butoxyphenyl))ethyl)propylenediamine binds to protein:
- CALM3 (PMID 18459732)

Interactions in context:
- N-(3,3-diphenylpropyl)-N'-(1-(3,4-bis(butoxyphenyl))ethyl)propylenediamine binds to and affects the folding of CALM3 protein (PMID 9144798)
- N-(3,3-diphenylpropyl)-N'-(1-(3,4-bis(butoxyphenyl))ethyl)propylenediamine binds to and results in decreased activity of CALM3 protein (PMID 10731425)
